9-cis-Retinal (cpd16479) in ModelSEED biochemistry

formula C20H28O, charge 0, mass 284.0; SMILES CC1=C(/C=C/C(C)=C\C=C\C(C)=C\C=O)C(C)(C)CCC1; InChIKey NCYCYZXNIZJOKI-MKOSUFFBSA-N

Synonyms: (2E,4E,6Z,8E)-3,7-dimethyl-9-(2,6,6-trimethylcyclohex-1-en-1-yl)nona-2,4,6,8-tetraenal; (9cis)-retinal; 9-C-retinal; 9-cis-3,7-dimethyl-9-(2,6,6-trimethyl-1-cyclohexen-1-yl)-2,4,6,8-nonatetraenal; 9-cis-7,11,13-trans-retinal; 9-cis-retinaldehyde; 9-cis-vitamin A aldehyde; isoretinene A

KEGG C16681; MetaCyc CPD-13536; ChEBI 78273; BiGG retinal_cis_9

Formed in:
- NAD + 9-cis-Retinol <=> NADH + H+ + 9-cis-Retinal (rxn11893, EC 1.1.1.-, 1.1.1.315)
- NADP + 9-cis-Retinol <=> NADPH + H+ + 9-cis-Retinal (rxn11894, EC 1.1.1.-)
Consumed in:
- H2O + O2 + 9-cis-Retinal => H2O2 + H+ + 9-cis-Retinoic acid (rxn11895, EC 1.2.3.11)
- H2O + NAD + 9-cis-Retinal => NADH + 2 H+ + 9-cis-Retinoic acid (rxn11896, EC 1.2.1.36)
- O2 + 9-cis-Retinal + reduced [NADPH--hemoprotein reductase] <=> H2O + 2 H+ + 9-cis-Retinoic acid + oxidized [NADPH--hemoprotein reductase] (rxn55883)